Organism: Prodigiosinella confusarubida (Serratia sp. (strain ATCC 39006))

Sub-pathway: fumarate from succinate (bacterial route)
Step 1 of 1: Succinate dehydrogenase flavoprotein subunit, gene sdhA, UniProt G4V4G6, EC 1.3.5.1
  a quinone + succinate = fumarate + a quinol [RHEA:40523]
  Cofactors: FAD
  Location: Cell inner membrane; Peripheral membrane protein; Cytoplasmic side
  Function: Two distinct, membrane-bound, FAD-containing enzymes are responsible for the catalysis of fumarate and succinate interconversion; the fumarate reductase is used in anaerobic growth, and the succinate dehydrogenase is used in aerobic growth.

Pathway: tricarboxylic acid cycle (carbohydrate metabolism) in Prodigiosinella confusarubida (Serratia sp. (strain ATCC 39006)).
